Regulator: WDTC1 (WD and tetratricopeptide repeats 1)
Species: Homo sapiens
Database: CollecTRI2
Regulator class: candidate transcription cofactor
Content: signed links from curated resources and from text mining of abstracts (ExTRI2); counts in brackets are statements of an increase or a decrease

Activated targets (21):
- ANGPT2 (angiopoietin 2): ExTRI2; PMID 30952712
- CCL2 (C-C motif chemokine ligand 2): ExTRI2 (2 up, 0 down); PMID 31837540, 30952712
- EDNRA (endothelin receptor type A): ExTRI2; PMID 11196645
- ENPP2 (ectonucleotide pyrophosphatase/phosphodiesterase 2): ExTRI2; PMID 30730895
- F2 (coagulation factor II, thrombin): ExTRI2; PMID 23676293
- GPLD1 (glycosylphosphatidylinositol specific phospholipase D1): ExTRI2; PMID 18432522
- HGF (hepatocyte growth factor): ExTRI2; PMID 30952712
- HSD11B1 (hydroxysteroid 11-beta dehydrogenase 1): ExTRI2; PMID 15044372
- LEP (leptin): ExTRI2; PMID 30952712
- MAPK1 (mitogen-activated protein kinase 1): ExTRI2; PMID 15213852
- MYOG (myogenin): ExTRI2; PMID 25088174
- P2RY1 (purinergic receptor P2Y1): ExTRI2 (2 up, 0 down); PMID 11674863, 15345752
- PF4 (platelet factor 4): ExTRI2; PMID 7994982
- PLA2G1B (phospholipase A2 group IB): ExTRI2; PMID 9785476
- PPARA (peroxisome proliferator activated receptor alpha): ExTRI2; PMID 29445073
- PPBP (pro-platelet basic protein): ExTRI2; PMID 7994982
- RETN (resistin): ExTRI2; PMID 30952712
- SCNN1A (sodium channel epithelial 1 subunit alpha): ExTRI2; PMID 38164960
- SELP (selectin P): ExTRI2 (4 up, 0 down); PMID 18064325, 24642865, 15305227, 19459131
- SERPINE1 (serpin family E member 1): ExTRI2; PMID 30952712
- SGK1 (serum/glucocorticoid regulated kinase 1): ExTRI2; PMID 38164960

Repressed targets (9):
- ADIPOQ (adiponectin, C1Q and collagen domain containing): ExTRI2; PMID 38164960
- MED20 (mediator complex subunit 20): ExTRI2; PMID 34233190
- PPARGC1A (PPARG coactivator 1 alpha): ExTRI2; PMID 28763300
- PPARG (peroxisome proliferator activated receptor gamma): ExTRI2; PMID 23010425
- FGB (fibrinogen beta chain): ExTRI2; PMID 8303598
- F2R (coagulation factor II thrombin receptor): ExTRI2; PMID 26950455
- TFAP2A (transcription factor AP-2 alpha): ExTRI2; PMID 28763300
- STRA6 (signaling receptor and transporter of retinol STRA6): ExTRI2; PMID 24421389
- PRDM16 (PR/SET domain 16): ExTRI2; PMID 28763300

Targets with no sign in the literature, given a positive sign by the database's default rules (14):
- GCK (glucokinase): ExTRI2; PMID 38082365
- SLC2A3 (solute carrier family 2 member 3): ExTRI2; PMID 9230074
- CD9 (CD9 molecule): ExTRI2; PMID 2317202
- PARP1 (poly(ADP-ribose) polymerase 1): ExTRI2; PMID 7744749
- PNPLA2 (patatin like domain 2, triacylglycerol lipase): ExTRI2; PMID 31147543
- PARP14 (poly(ADP-ribose) polymerase family member 14): ExTRI2; PMID 37703374
- CHORDC1 (cysteine and histidine rich domain containing 1): ExTRI2; PMID 19875381
- UCP1 (uncoupling protein 1): ExTRI2; PMID 29769150
- AQP7 (aquaporin 7): ExTRI2; PMID 11679588
- KLF15 (KLF transcription factor 15): ExTRI2; PMID 35738524
- SLC25A4 (solute carrier family 25 member 4): ExTRI2; PMID 34755470
- P2RY12 (purinergic receptor P2Y12): ExTRI2; PMID 19552634
- ZC3HAV1 (zinc finger CCCH-type containing, antiviral 1): ExTRI2; PMID 37703374
- ITGAM (integrin subunit alpha M): ExTRI2; PMID 35262078, 35597097
